Pathway: malonyl-CoA biosynthesis
Organism: Burkholderia lata (strain ATCC 17760 / DSM 23089 / LMG 22485 / NCIMB 9086 / R18194 / 383)

Class: Lipid metabolism

Sub-pathway: malonyl-CoA from acetyl-CoA
Step 1 of 1: Acetyl-coenzyme A carboxylase carboxyl transferase subunit alpha, gene accA (Bcep18194_A5382), UniProt Q39EZ0, EC 2.1.3.15
  N(6)-carboxybiotinyl-L-lysyl-[protein] + acetyl-CoA = N(6)-biotinyl-L-lysyl-[protein] + malonyl-CoA [RHEA:54728]
  Location: Cytoplasm
  Function: Component of the acetyl coenzyme A carboxylase (ACC) complex. First, biotin carboxylase catalyzes the carboxylation of biotin on its carrier protein (BCCP) and then the CO(2) group is transferred by the carboxyltransferase to acetyl-CoA to form malonyl-CoA.
  Evidence for the pathway: by sequence model
